Relations of Homo sapiens SMARCC1 in Comparative Toxicogenomics Database, through Pathway Commons
Gene-to-gene relations here were derived automatically, often by joining two papers through a shared chemical. They need not mean that one gene acts on the other.

SMARCC1 has its expression controlled by CYP3A4 [PMID 33884520].
SMARCC1 has its state changed by OGA.
SMARCC1 is affected by 4,4'-sulfonyldiphenol [PMID 31601247]; Arsenic [PMID 18414638]; FR900359 [PMID 37730182]; Selenium [PMID 19244175]; Vitamin E [PMID 19244175]; all-trans-retinoic acid [PMID 15498508, 20530235, 22906706, 33167477]; aristolochic acid A [PMID 33212167]; benzo[a]pyrene [PMID 19770486, 20064835]; bis(2-chloroethyl) sulfide [PMID 19845377]; caffeine [PMID 35688186]; cisplatin [PMID 27594783]; cobalt dichloride [PMID 19320972, 19376846, 30381462]; coumarin [PMID 35688186]; deguelin [PMID 33512557]; enzyme inhibitor [PMID 23301498]; fulvestrant [PMID 24169358]; hydralazine [PMID 17183730]; ketoconazole [PMID 36621641]; lead(0) [PMID 28903495]; tamibarotene [PMID 15498508]; temozolomide [PMID 31758290]; tert-butyl hydroperoxide [PMID 15336504]; torcetrapib [PMID 23228038]; uranium atom [PMID 15672453]; valproic acid [PMID 17183730, 19101580, 19136453, 23179753, 25979313, 27188386 and 2 more].
SMARCC1 is in a complex with TP53.